Cellular PA-interaction networks
Comprehensive Proteomic Analysis of Influenza Virus Polymerase Complex Reveals a Novel Association with Mitochondrial Proteins and RNA Polymerase Accessory Factors. Birgit G. Bradel-Tretheway, et al. J Virol. 2011 Sep;85(17):8569-8581. PMC3165779, F3

The cellular PA-interaction networks. The cellular interaction networks of PA-specific binding partners are shown. Represented in this analysis is a subset of the 166 cellular proteins which bound to PA in an RNA-independent manner and which were identified in all three protein preparations studied (). The analysis shown here reveals a novel interaction of PA with members of the Ran signaling pathway, the caveolar endocytosis-mediated pathway, and the aminoacyl-tRNA biosynthesis pathway. Orange symbols represent molecules that are involved in molecular transport. Highlighted in green are mitochondrial proteins, and highlighted in yellow are molecules chosen for further analysis (IPO7 and PRKDC) or discussed further in the text (EGFR). Nodes depict proteins in the network, and solid lines represent direct whereas dotted lines represent indirect relationships between the proteins. An arrow pointing from one node to the next signifies an activation event, such as phosphorylation or methylation. For simplicity, self-binding or autoregulation events were not included in this figure.

Automatic matches of the figure's words to Homo sapiens gene names (unchecked): HNRNPM, XPO7, TNPO1, RAN, XPOT, KPNA2, CSE1L, TNPO3, IPO7, XPO1, IPO11, SLIRP, TNFAIP2, MYO1C, NUP93, PRPF6, DPM1, CRYAB, NSF, HSD17B12, STOM, CIAO1, SLC2A1, ACACA, MMS19, TELO2, FASN, TUBG2, AIMP2, COPB2, COPA, PRKDC, STAT1, CTNND1, EGFR, SLC25A11, COPG2, EEF1G, GBF1, RAB1B, DYNC1H1, MAP2K4, AGK, KDELR1
